Relations of Homo sapiens LDLRAD3 in Comparative Toxicogenomics Database, through Pathway Commons
Gene-to-gene relations here were derived automatically, often by joining two papers through a shared chemical. They need not mean that one gene acts on the other.

LDLRAD3 has its expression controlled by NOG [PMID 27188386]; TGFB1 [PMID 30165855].
LDLRAD3 has its state changed by CYP2A6 [PMID 23825647].
LDLRAD3 is affected by (-)-epigallocatechin 3-gallate [PMID 22079256]; 17beta-estradiol [PMID 23019147, 30165855, 31614463]; 17beta-hydroxy-5alpha-androstan-3-one [PMID 29581250]; Delta(9)-tetrahydrocannabinol [PMID 29691375]; N(alpha)-methyl-L-tryptophan [PMID 31054353]; Nicotine [PMID 23825647]; S-(1,2-dichlorovinyl)-L-cysteine [PMID 35811015]; acrylamide [PMID 32763439]; aflatoxin B1 [PMID 30157460]; all-trans-retinoic acid [PMID 21934132, 33167477]; aristolochic acid A [PMID 33212167]; benzo[a]pyrene [PMID 27901495]; benzo[a]pyrene diol epoxide I [PMID 19150397]; cadmium atom [PMID 35301059, 37325564]; cisplatin [PMID 27594783]; disodium selenite [PMID 18175754]; dorsomorphin [PMID 27188386]; lipopolysaccharide [PMID 35811015]; phenylmercury acetate [PMID 26272509, 27188386]; potassium chromate [PMID 22079256]; protein kinase inhibitor [PMID 28003376]; silicon dioxide [PMID 25895662]; sodium dodecyl sulfate [PMID 31734321]; sunitinib [PMID 31533062]; trichostatin A [PMID 26272509, 27188386].
LDLRAD3 is affected by valproic acid [PMID 23179753, 26272509, 27188386, 37505509].